Organism: Homo sapiens
Assembly: Heterotetramer

Components:
NXF5 (Nuclear RNA export factor 5, UniProt Q9H1B4), 2 copies
NXT1 (NTF2-related export protein 1, UniProt Q9UKK6), 2 copies

Evidence: biological system reconstruction evidence based on paralogy evidence used in manual assertion (ECO:0005546)

Complex: NXF5-NXT1 mRNA nuclear export factor complex
Complex Portal accession: CPX-2433

Mediates the export of bulk mRNA through direct interactions with both the mRNA cargo and nuclear pore proteins that contain characteristic phenylalanine-glycine repeating sequence motifs (FG-nucleoporins or FG-nups).

Properties: Two copies of the NXF5-NXT1 heterodimer form an intimate domain-swapped dimer in which the linkers between the NXF5 RRM LRR and NTF2-like RNA binding motifs interact with NXT1, generating a 2-fold symmetric flat platform in which the NXT1 RNA-binding motif NFT2 is aligned with those from NXF5. The FG nucleoporin binding sites are also placed in a structurally compatible location with respect to the proposed RNA binding surface.

Gene Ontology: mRNA binding (GO:0003729); nucleus (GO:0005634); mRNA export from nucleus (GO:0006406); nuclear RNA export factor complex (GO:0042272)